Carbocysteine
Mus musculus, Comparative Toxicogenomics Database, MeSH D002233

Interactions in context:
- PAH protein results in increased oxidation of Carbocysteine (PMID 19367645)
